Diflubenzuron
Mus musculus, Comparative Toxicogenomics Database, MeSH D004132

Diflubenzuron results in increased activity of protein:
- CYP3A2 (PMID 15582210)
